Data on one enzyme class from the literature (BRENDA) (part 3 of 4)
Reaction: ATP + H2O = ADP + phosphate
Natural substrates and products in Sulfurisphaera tokodaii: ATP + H2O -> ADP + phosphate [Han 2014]; The RecA/RadA-facilitated strand exchange reaction occurs in two steps: (a) the recombinases bind to ssDNA, forming a nucleoprotein complex, and (b) the nucleoprotein complex invades a homologous dsDNA, such that the invading RadA-ssDNA base pairs with the complimentary strand of the dsDNA whereas the other stranded of the DNA becomes ssDNA, forming a so-called D-loop structure. The D-loop structure is a very important intermediate in DNA repair or DNA replication processes. Formation of RadA-ssDNA filaments and stabilization, rotation mechanism of the enzyme nanobiomotor, overview [Han 2014]
Metals and ions in Sulfurisphaera tokodaii: Mg2+ (required) [Han 2014]
Activators (+) in Sulfurisphaera tokodaii: RadC1 (Sto0579, enhances the ATPase and strand invasion activities of RadA) [Han 2014]; RadC2 (Sto1830, interacts with both RadA and Hjc, a Holliday junction resolvase) [Han 2014]
Inhibitors (-) in Sulfurisphaera tokodaii: stRadC2 (ST1830, Sulfolobus tokodaii RadA paralogue stRadC2 is involved in DNA recombination via interaction with recombinase RadA and the Holliday junction Hjc. stRadC2 inhibits the strand exchange activity of RadA and facilitates Hjc-mediated Holliday junction DNA cleavage in vitro. Recombinant expression of His-tagged stRadC2) [Wang 2012]
Function in Sulfurisphaera tokodaii: evolution (the enzyme belongs to the RecA/RadA family of recombinase proteins of the AAA + ATPases, including RecA proteins of bacteria, RadAs in archaea, Rad51 and DMC1 proteins in Eukaryotes. Archaea and eukaryotes encode RadA/Rad51 paralogues, such as Rad55/57 in yeast, Rad51B/C/D, Xrcc2 and Xrcc3 in mammals, and RadB, RadC in Archaea, which facilitate homologous recombination by interacting with RadA/Rad51 recombinases. Archaeal RadA and eukaryotic Rad51 proteins show high amino acid sequence identities to each other (over 40%) but they are more distantly related to bacterial RecA proteins, exhibiting about 20% sequence identity. Archaeal and eukaryotic recombinases are also more closely related to each other at protein domain structure. RadA paralogues represent another major group of AAA + ATPases involved in DNA damage repair in Archaea) [Han 2014]; metabolism (nanobiomotors perform various important functions in the cell, and they also emerge as potential vehicle for drug delivery. The proteins employ conserved ATPase domains to convert chemical energy to mechanical work and motion. Some are active during DNA damage repair. All nanobiomotors contain an ATPase domain that adopts RecA fold structure, characteristic for RecA/RadA family proteins, structural analyses of archaeal nucleic acid biomotors and the molecular mechanisms of how ATP binding and hydrolysis promote the conformation change that drives mechanical motion) [Han 2014]; the ring and right-handed filament structures of RadAs, domain structure and organization, overview. In the absence of ATP, the Walker motifs adopt a conformation to hold the ATP-binding site open and do not interact with the adjacent ATPase domain [Han 2014]; physiological function (homologous recombination protein RadA/Rad51 recombinase binds to 3'-pertruding ends of dsDNA mediating the strand invasion reaction in homologous recombination. The recombinases are essential mediators of homologous recombination, an activity that is required for repairing dsDNA breaks and re-starting of stalled DNA replication forks. The RecA/RadA-facilitated strand exchange reaction occurs in two steps: (a) the recombinases bind to ssDNA, forming a nucleoprotein complex, and (b) the nucleoprotein complex invades a homologous dsDNA, such that the invading RadA-ssDNA base pairs with the complimentary strand of the dsDNA whereas the other stranded of the DNA becomes ssDNA, forming a so-called D-loop structure. The D-loop structure is a very important intermediate in DNA repair or DNA replication processes. Rotation mechanism of the enzyme nanobiomotor. RadA provides a prototype nanobiomotor for studying conversion of chemical energy to mechanical movement. In the clockwise rotation model, ATP binding and hydrolysis at the core domain result in repositioning of NTD and core domain and rotation between two adjacent subunits. Unlike most nanobiomotors that translocate along DNA, RadA polymers do not move along ssDNA or dsDNA but rotate around the axis like F1 ATPase) [Han 2014]
Function in Sulfurisphaera tokodaii: Sulfolobus tokodaii encodes four putative RadA paralogues, RadA paralogue stRadC2 is involved in DNA recombination via interaction with recombinase RadA and the Holliday junction Hjc. stRadC2 inhibits the strand exchange activity of RadA and facilitates Hjc-mediated Holliday junction DNA cleavage in vitro. stRadC2 may act as an anti-recombination factor in DNA recombinational repair in Sulfolobus tokodaii [Wang 2012]
Subunits in Sulfurisphaera tokodaii: enzyme domain organization, overview [Han 2014]
Crystal structure in Sulfurisphaera tokodaii: crystal structure analysis, PDB ID 1T4G [Han 2014]
Application in Sulfurisphaera tokodaii: pharmacology (application potential of archaeal nanobiomotors in drug delivery) [Han 2014]
Substrates and products in Desulfurococcus amylolyticus: ATP + H2O -> ADP + phosphate (the highly purified enzyme exusively catalyzes single-stranded DNA-dependent ATP hydrolysis, which monitors presynaptic recombinational complex formation, at temperatures above 65°C. The RadA protein alone efficiently promotes the strand exchange reaction at the range of temperatures from 80 to 90°C, i.e., at temperatures approaching the melting point of DNA) [Kil 2000]; ATP + H2O -> ADP + phosphate (at optimal assay conditions, the RadADa presynaptic complex is able to hydrolyze ATP efficiently with ssDNA cofactors of 940 nt and greater. Circular and linearized M13 ssDNA demonstrate the same ability to stimulate ATP hydrolysis as a linearized dsDNA of this phage, whereas the supercoiled dsDNA (replicative form I) is a weak cofactor due to the only partial denaturation at 90°C) [Kil 2005]
Metals and ions in Desulfurococcus amylolyticus: NaCl (20 mM NaCl used in this mixture was found to be optimal for ATP hydrolysis) [Kil 2005]
Inhibitors (-) in Desulfurococcus amylolyticus: NaCl (addition of 100 mM NaCl results in a 3.2-fold decrease of the monomer kcat value) [Kil 2005]
kcat in Desulfurococcus amylolyticus: 1.2-2.5 s-1 for ATP (pH 7.6, 80-95°C, the RadADa ATP hydrolysis shows monomer kcat values of 1.2 to 2.5 per min at the temperature interval 80 to 95°C) [Kil 2000]; 0.017 s-1 for ATP (pH 7.5, 90°C) [Kil 2005]
Function in Desulfurococcus amylolyticus: physiological function (the enzyme promotes recombination at temperatures approaching the DNA melting point) [Kil 2005]
pH optimum in Desulfurococcus amylolyticus: 7.5 (assay at) [Kil 2005]
Temperature optimum in Desulfurococcus amylolyticus: 90 °C (assay at) [Kil 2005]
Temperature range in Desulfurococcus amylolyticus: 80-102 °C (preformation of presynaptic complex at 80°C guarantees the conservation of at least a part of the activity up to 102°C. Activity is close to zero at temperatures below 65°C) [Kil 2005]
Thermal stability in Desulfurococcus amylolyticus: 90 °C (prerincubation of 0.015 mM enzyme for 6 min, complete inactivation of the protein) [Kil 2005]; 100 °C (after boiling of 0.18 mM enzyme in 20 mM NaCl for 30 min, the enzyme retains one-third of its original activity. Two factors, preliminary presynaptic complex formation and high protein concentration, save, at least partially, the activity of RadADa protein, even at 100°C) [Kil 2005]
Cloning in Desulfurococcus amylolyticus: overexpressed in Escherichia coli [Kil 2000]
Natural substrates and products in Pyrococcus woesei: ATP + H2O -> ADP + phosphate [Stefanska 2016]
Substrates and products in Pyrococcus woesei: ATP + H2O -> ADP + phosphate [Stefanska 2016]; enzyme RadA binds both to ssDNA and dsDNA. The highly thermostable RadA protein from the archaeon enhances the specificity of simplex and multiplex PCR assays; products: (not stated) [Stefanska 2016]
Metals and ions in Pyrococcus woesei: Mg2+ required [Stefanska 2016]
Subunits in Pyrococcus woesei: undecamer [Stefanska 2016]
Temperature optimum in Pyrococcus woesei: 60 assay at [Stefanska 2016]
Cloning in Pyrococcus woesei: gene radA DNA and amino acid sequence determination and analysis, recombinant overexpression of N-terminally His6-tagged enzyme in Escherichia coli strain BL21(DE3) [Stefanska 2016]
Purification in Pyrococcus woesei: recombinant His6-tagged enzyme from Escherichia coli strain BL21(DE3) using ammonium sulfate fractionation and nickel affinity chromatography, to homogeneity [Stefanska 2016]
Application in Pyrococcus woesei: analysis the highly thermostable RadA protein from the archaeon Pyrococcus woesei enhances the specificity of simplex and multiplex PCR assays Pyrococcus woesei [Stefanska 2016]; diagnostics the RadA protein proves to be useful in allelic discrimination assay of HADHA gene associated with long-chain 3-hydroxylacyl-CoA dehydrogenase deficiency that in infancy may lead to hypotonia, serious heart and liver problems and even sudden death [Stefanska 2016]
Temperature Stability [°C] in Pyrococcus woesei: 94 purified recombinant His-tagged RadA, remains almost unaffected after 4 h incubation [Stefanska 2016]
pH Optimum in Pyrococcus woesei: 7.5 ATPase assay at [Stefanska 2016]; 8 DNA binding assay at [Stefanska 2016]
Natural substrates and products in Sulfolobus islandicus: ATP + H2O -> ADP + phosphate [Han 2014]; The RecA/RadA-facilitated strand exchange reaction occurs in two steps: (a) the recombinases bind to ssDNA, forming a nucleoprotein complex, and (b) the nucleoprotein complex invades a homologous dsDNA, such that the invading RadA-ssDNA base pairs with the complimentary strand of the dsDNA whereas the other stranded of the DNA becomes ssDNA, forming a so-called D-loop structure. The D-loop structure is a very important intermediate in DNA repair or DNA replication processes. Formation of RadA-ssDNA filaments and stabilization, rotation mechanism of the enzyme nanobiomotor, overview [Han 2014]
Metals and ions in Sulfolobus islandicus: Mg2+ (required) [Han 2014]
Activators (+) in Sulfolobus islandicus: RadC1 and RadC2 are involved in DNA repair [Han 2014]
Function in Sulfolobus islandicus: physiological function (the archaeon may not encode a eukarya-type of NER (nucleotide excision repair) pathway because depleting each of the eukaryal NER homologues XPD, XPB and XPF does not impair the DNA repair capacity in their mutants. But among seven homologous recombination proteins, including RadA, Hel308/Hjm, Rad50, Mre11, HerA, NurA and Hjc, only the Hjc nuclease is dispensable for cell viability. Analysis of genetic mechanisms of DNA repair in this model organism, overview) [Zhang 2013]; evolution (the enzyme belongs to the RecA/RadA family of recombinase proteins of the AAA + ATPases, including RecA proteins of bacteria, RadAs in archaea, Rad51 and DMC1 proteins in Eukaryotes. Archaea and eukaryotes encode RadA/Rad51 paralogues, such as Rad55/57 in yeast, Rad51B/C/D, Xrcc2 and Xrcc3 in mammals, and RadB, RadC in Archaea, which facilitate homologous recombination by interacting with RadA/Rad51 recombinases. Archaeal RadA and eukaryotic Rad51 proteins show high amino acid sequence identities to each other (over 40%) but they are more distantly related to bacterial RecA proteins, exhibiting about 20% sequence identity. Archaeal and eukaryotic recombinases are also more closely related to each other at protein domain structure. RadA paralogues represent another major group of AAA + ATPases involved in DNA damage repair in Archaea) [Han 2014]; metabolism (nanobiomotors perform various important functions in the cell, and they also emerge as potential vehicle for drug delivery. The proteins employ conserved ATPase domains to convert chemical energy to mechanical work and motion. Some are active during DNA damage repair. All nanobiomotors contain an ATPase domain that adopts RecA fold structure, characteristic for RecA/RadA family proteins, structural analyses of archaeal nucleic acid biomotors and the molecular mechanisms of how ATP binding and hydrolysis promote the conformation change that drives mechanical motion) [Han 2014]; the ring and right-handed filament structures of RadAs, domain structure and organization, overview. In the absence of ATP, the Walker motifs adopt a conformation to hold the ATP-binding site open and do not interact with the adjacent ATPase domain [Han 2014]; physiological function (homologous recombination protein RadA/Rad51 recombinase binds to 3'-pertruding ends of dsDNA mediating the strand invasion reaction in homologous recombination. The recombinases are essential mediators of homologous recombination, an activity that is required for repairing dsDNA breaks and re-starting of stalled DNA replication forks. The RecA/RadA-facilitated strand exchange reaction occurs in two steps: (a) the recombinases bind to ssDNA, forming a nucleoprotein complex, and (b) the nucleoprotein complex invades a homologous dsDNA, such that the invading RadA-ssDNA base pairs with the complimentary strand of the dsDNA whereas the other stranded of the DNA becomes ssDNA, forming a so-called D-loop structure. The D-loop structure is a very important intermediate in DNA repair or DNA replication processes. Rotation mechanism of the enzyme nanobiomotor. RadA provides a prototype nanobiomotor for studying conversion of chemical energy to mechanical movement. In the clockwise rotation model, ATP binding and hydrolysis at the core domain result in repositioning of NTD and core domain and rotation between two adjacent subunits. Unlike most nanobiomotors that translocate along DNA, RadA polymers do not move along ssDNA or dsDNA but rotate around the axis like F1 ATPase) [Han 2014]
Subunits in Sulfolobus islandicus: enzyme domain organization, overview [Han 2014]
Crystal structure in Sulfolobus islandicus: crystal structure analysis, PDB ID 1T4G [Han 2014]
Application in Sulfolobus islandicus: pharmacology (application potential of archaeal nanobiomotors in drug delivery) [Han 2014]
Natural substrates and products in Thermoplasma acidophilum: ATP + H2O -> ADP + phosphate [Han 2014]; The RecA/RadA-facilitated strand exchange reaction occurs in two steps: (a) the recombinases bind to ssDNA, forming a nucleoprotein complex, and (b) the nucleoprotein complex invades a homologous dsDNA, such that the invading RadA-ssDNA base pairs with the complimentary strand of the dsDNA whereas the other stranded of the DNA becomes ssDNA, forming a so-called D-loop structure. The D-loop structure is a very important intermediate in DNA repair or DNA replication processes. Formation of RadA-ssDNA filaments and stabilization, rotation mechanism of the enzyme nanobiomotor, overview [Han 2014]
Metals and ions in Thermoplasma acidophilum: Mg2+ (required) [Han 2014]
Activators (+) in Thermoplasma acidophilum: RadC1 and RadC2 are involved in DNA repair [Han 2014]
Function in Thermoplasma acidophilum: evolution (the enzyme belongs to the RecA/RadA family of recombinase proteins of the AAA + ATPases, including RecA proteins of bacteria, RadAs in archaea, Rad51 and DMC1 proteins in Eukaryotes. Archaea and eukaryotes encode RadA/Rad51 paralogues, such as Rad55/57 in yeast, Rad51B/C/D, Xrcc2 and Xrcc3 in mammals, and RadB, RadC in Archaea, which facilitate homologous recombination by interacting with RadA/Rad51 recombinases. Archaeal RadA and eukaryotic Rad51 proteins show high amino acid sequence identities to each other (over 40%) but they are more distantly related to bacterial RecA proteins, exhibiting about 20% sequence identity. Archaeal and eukaryotic recombinases are also more closely related to each other at protein domain structure. RadA paralogues represent another major group of AAA + ATPases involved in DNA damage repair in Archaea) [Han 2014]; metabolism (nanobiomotors perform various important functions in the cell, and they also emerge as potential vehicle for drug delivery. The proteins employ conserved ATPase domains to convert chemical energy to mechanical work and motion. Some are active during DNA damage repair. All nanobiomotors contain an ATPase domain that adopts RecA fold structure, characteristic for RecA/RadA family proteins, structural analyses of archaeal nucleic acid biomotors and the molecular mechanisms of how ATP binding and hydrolysis promote the conformation change that drives mechanical motion) [Han 2014]; the ring and right-handed filament structures of RadAs, domain structure and organization, overview. In the absence of ATP, the Walker motifs adopt a conformation to hold the ATP-binding site open and do not interact with the adjacent ATPase domain [Han 2014]; physiological function (homologous recombination protein RadA/Rad51 recombinase binds to 3'-pertruding ends of dsDNA mediating the strand invasion reaction in homologous recombination. The recombinases are essential mediators of homologous recombination, an activity that is required for repairing dsDNA breaks and re-starting of stalled DNA replication forks. The RecA/RadA-facilitated strand exchange reaction occurs in two steps: (a) the recombinases bind to ssDNA, forming a nucleoprotein complex, and (b) the nucleoprotein complex invades a homologous dsDNA, such that the invading RadA-ssDNA base pairs with the complimentary strand of the dsDNA whereas the other stranded of the DNA becomes ssDNA, forming a so-called D-loop structure. The D-loop structure is a very important intermediate in DNA repair or DNA replication processes. Rotation mechanism of the enzyme nanobiomotor) [Han 2014]
Subunits in Thermoplasma acidophilum: enzyme domain organization, overview [Han 2014]
Crystal structure in Thermoplasma acidophilum: crystal structure analysis, PDB ID 1T4G [Han 2014]
Application in Thermoplasma acidophilum: pharmacology (application potential of archaeal nanobiomotors in drug delivery) [Han 2014]
Natural substrates and products in Saccharolobus solfataricus P2: ATP + H2O -> ADP + phosphate [Graham 2013a, Han 2014, Rolfsmeier 2018]; formation of SsoRadA-ssDNA complexes resulting in SsoRadA nucleoprotein filaments [Graham 2013a]; ATP + H2O -> ADP + phosphate (the RadA protein is a DNA-dependent ATPase, forms a nucleoprotein filament on DNA, and catalyzes DNA pairing and strand exchange) [Seitz 1998]; The RecA/RadA-facilitated strand exchange reaction occurs in two steps: (a) the recombinases bind to ssDNA, forming a nucleoprotein complex, and (b) the nucleoprotein complex invades a homologous dsDNA, such that the invading RadA-ssDNA base pairs with the complimentary strand of the dsDNA whereas the other stranded of the DNA becomes ssDNA, forming a so-called D-loop structure. The D-loop structure is a very important intermediate in DNA repair or DNA replication processes. Formation of RadA-ssDNA filaments and stabilization, rotation mechanism of the enzyme nanobiomotor, overview [Han 2014]
Substrates and products in Saccharolobus solfataricus P2: ATP + H2O -> ADP + phosphate (SsoRadA ssDNA-dependent ATPase activity) [Graham 2013a]; formation of SsoRadA-ssDNA complexes [Graham 2013a]; ATP + H2O -> ADP + phosphate (the ATPase activity of SsoRadA is ssDNA-dependent. It is suggested that the recombinase first binds ATP, then binds DNA. ATP hydrolysis has no effect on ssDNA binding. After the protein is bound to ssDNA, it hydrolyzes ATP) [Graham 2013b]; ATP + H2O -> ADP + phosphate (the RadA protein is a ssDNA-dependent ATPase. ATP hydrolysis is less efficient in the presence of double-stranded DNA, and almost no hydrolysis occurs in the absence of DNA. It forms a nucleoprotein filament on DNA, and catalyzes DNA pairing and strand exchange) [Seitz 1998]; ATP + H2O -> ADP + phosphate (the DNA exchange protein RadA displays preference for binding to DNA sequences that are rich in G residues, and under-represented in A and C residues) [Seitz 2000]; methods for DNA and ATP binding assays, strand invasion and exchange, and ATPase assays, detailed overview [Rolfsmeier 2018]
Natural substrates and products in Haloferax volcanii: ATP + H2O -> ADP + phosphate [Patoli 2017]
Function in Haloferax volcanii: homology modeling of the Hvo RadA primary sequence using the Pfu RadA structure (PDB ID 1PZN) chain A as the highest scoring template. Consistent with its function as a recombinase, ATP and DNA binding motifs are apparent which have a well-conserved sequence composition despite the common skews in overall amino acid usage typically observed in halophilic proteins [Patoli 2017]
Source tissue in Haloferax volcanii: Haloferax volcanii requires 2 M sodium chloride to maintain internal osmotic balance in artificial media [Patoli 2017]
Subunits in Haloferax volcanii: RadA multimerizes into a ring-like structure in the absence of DNA and nucleoside cofactor [Patoli 2017]
Cloning in Haloferax volcanii: gene radA, recombinant coexpression of His-tagged RadA with untagged RadB (UniProt ID D4GZB4), which form the RadAB complex, in Escherichia coli strain Rosetta2 (DE3) with deleted gene arnA. The ratio of RadA to RadB is 4:1, which suggests that the proteins interact with a specific stoichiometry [Patoli 2017]
Purification in Haloferax volcanii: recombinant copurification of the RadAB complex from Escherichia coli strain Rosetta2 (DE3) DELTAarnA by cobalt affinity chromatography and gel filtration [Patoli 2017]
Substrates and products in Methanococcus maripaludis: ATP + H2O -> ADP + phosphate (ssDNA-dependent ATPase activity) [Li 2009]
Metals and ions in Methanococcus maripaludis: KCl (stimulates the ATPase activity in the absence of ssDNA as well as the strand-exchange activity in the presence of AMPPNP) [Li 2009]; NH4Cl (stimulates the ATPase activity in the absence of ssDNA as well as the strand-exchange activity in the presence of AMPPNP) [Li 2009]; RbCl (stimulates the ssDNA-dependent ATPase activity. 1.0 M RbCl does not stimulate the ATPase activity of MmRadA in the absence of DNA) [Li 2009]
pH optimum in Methanococcus maripaludis: 7.4 (assay at) [Li 2009]
Cloning in Methanococcus maripaludis: hexagonal MmRadA crystals (space group P61) are grown by the hanging-drop vapour-diffusion method and grew to maximum dimensions of 0.1 x 0.1 x 0.3 mm. Crystal structure of enzyme in complex with AMPPNP, crystal structure of the enzyme in complex with AMPPNP and potassium ions and crystal structure of the enzyme in complex with AMPPNP and ammonium ions [Li 2009]
Cloning in Aciduliprofundum boonei: gene radA, DNA and amino acid sequence determination and analysis, phylogenetic analysis and genotyping of deep sea isolates using the enzyme sequence, overview [Flores 2012]
Application in Aciduliprofundum boonei: molecular biology (genotyping of deep sea isolates and cutured deep-sea hydrothermal vent euryarchaeota 2 isolates using the enzyme sequence) [Flores 2012]
Natural substrates and products in Pyrococcus horikoshii ATCC 700860 / Pyrococcus horikoshii DSM 12428 / Pyrococcus horikoshii JCM 9974 / Pyrococcus horikoshii NBRC 100139 / Pyrococcus horikoshii OT-3: ATP + H2O -> ADP + phosphate [Marsh 2016]; GTP + H2O -> GDP + phosphate [Marsh 2016]
Substrates and products in Pyrococcus horikoshii ATCC 700860 / Pyrococcus horikoshii DSM 12428 / Pyrococcus horikoshii JCM 9974 / Pyrococcus horikoshii NBRC 100139 / Pyrococcus horikoshii OT-3: to generate C-terminal hydrazides in proteins, an efficient intein-based preparation method is developed by using thiols and hydrazine to accelerate the formation of the transient thioester intermediate and subsequent hydrazinolysis. This approach not only increases the yield, but also improves biocompatibility. The scope of the method is expanded by employing Pyrococcus horikoshii RadA split intein, which can accommodate a broad range of extein residues before the site of cleavage. The use of split RadA minimizes premature intein N cleavage in vivo and offers control over the initiation of the intein N cleavage reaction. The versatile preparation method can expand the utilization of protein C-terminal hydrazides in protein preparation and modification. Method evaluation, overview. RadA, which had appreciable splicing efficiency with non-native extein residues. RadA intein is more tolerant to the nature of the residue at the -1 position, its rate of cleavage is slower than that of the VMA and GyrA inteins. Hence, its splicing typically requires conditions such as high temperature or partial denaturation. Generalizability of the method [Liu 2019]; monomeric RadA-ct is able to bind ATP, ADP, AMPPNP, GTP and GDP in an Mg2+-dependent manner. AMP is not able to bind to the protein indicating that both the beta- and gamma-phosphates are essential for this interaction. ADP and GDP bind to RadA with approximately twice the affinity of their triphosphate equivalents, possibly due to the different conformation of the side chain of Phe140 between the di- and triphosphorylated nucleotide complexes, with the additional negative charge of the gamma-phosphate repelling the aromatic ring. AMPPNP binds to mutant RadA-ct, but with reduced affinity in comparison with ATP. This is likely to be caused by the inability of the nitrogen between the band gamma-phosphates to form a hydrogen bond with the backbone amide of Gly141 as observed in the complex with ATP. Comparisons of nucleotide-bound enzyme and enzyme mutant structure, overview. The guanine-containing nucleotides bind to the monomeric form of RadA and RAD51 with a somewhat higher affinity than the adenine-containing equivalents. Selectivity for ATP over GTP appears to be mediated by the binding of the second protomer, which forms specific interactions with ATP but not with GTP [Marsh 2016]
Natural substrates and products in Pyrococcus woesei DSM 3773: ATP + H2O -> ADP + phosphate [Stefanska 2016]
Substrates and products in Pyrococcus woesei DSM 3773: ATP + H2O -> ADP + phosphate [Stefanska 2016]; enzyme RadA binds both to ssDNA and dsDNA. The highly thermostable RadA protein from the archaeon Pyrococcus woesei enhances the specificity of simplex and multiplex PCR assays; products: (not stated) [Stefanska 2016]
Natural substrates and products in Thermoplasma acidophilum ATCC 25905: ATP + H2O -> ADP + phosphate [Han 2014]; The RecA/RadA-facilitated strand exchange reaction occurs in two steps: (a) the recombinases bind to ssDNA, forming a nucleoprotein complex, and (b) the nucleoprotein complex invades a homologous dsDNA, such that the invading RadA-ssDNA base pairs with the complimentary strand of the dsDNA whereas the other stranded of the DNA becomes ssDNA, forming a so-called D-loop structure. The D-loop structure is a very important intermediate in DNA repair or DNA replication processes. Formation of RadA-ssDNA filaments and stabilization, rotation mechanism of the enzyme nanobiomotor, overview [Han 2014]

Enzyme: EC 3.6.4.B7: RadA recombinase.
Protein in Sulfurisphaera tokodaii: studied in [Han 2014]; radA (Q975Y1) [Wang 2012]
Names used in Sulfurisphaera tokodaii: RadA [Han 2014, Wang 2012]
Protein in Desulfurococcus amylolyticus: radA (Q9Y8J4) [Kil 2000, Kil 2005]
Names used in Desulfurococcus amylolyticus: RadA [Kil 2000]
Protein in Pyrococcus woesei: radA (A0A0D3MA54) (gene radA) [Stefanska 2016]
Names used in Pyrococcus woesei: RadA [Stefanska 2016]
Protein in Sulfolobus islandicus: studied in [Zhang 2013, Han 2014]
Names used in Sulfolobus islandicus: RadA [Zhang 2013, Han 2014]
Protein in Thermoplasma acidophilum: radA (Q9HJ68) [Han 2014]
Names used in Thermoplasma acidophilum: Rad51 [Han 2014]; RadA [Han 2014]
Protein in Saccharolobus solfataricus P2: radA (Q55075) (gene radA) [Graham 2013a]; radA (Q55075) [Graham 2013b, Seitz 1998, Seitz 2000, Ariza 2005, Chen 2007a, Han 2014]; radA (Q55075) (i.e. Sulfolobus solfataricus) [Rolfsmeier 2018]
Protein in Haloferax volcanii: radA (Q48328) [Patoli 2017]
Names used in Haloferax volcanii: Hvo RadA [Patoli 2017]; RadA recombinase [Patoli 2017]
Protein in Methanococcus maripaludis: radA (P0CW58) [Li 2009]
Protein in Aciduliprofundum boonei: isolated from East Pacific Rise and Mid-Atlantic Ridge deep sea, gene radA [Flores 2012]
Names used in Aciduliprofundum boonei: DNA repair and recombination protein [Flores 2012]; RadA [Flores 2012]
Protein in Pyrococcus horikoshii ATCC 700860 / Pyrococcus horikoshii DSM 12428 / Pyrococcus horikoshii JCM 9974 / Pyrococcus horikoshii NBRC 100139 / Pyrococcus horikoshii OT-3: radA (O58001) [Liu 2019, Marsh 2016]
Protein in Pyrococcus woesei DSM 3773: radA (A0A0D3MA54) (gene radA) [Stefanska 2016]
Protein in Thermoplasma acidophilum ATCC 25905: radA (Q9HJ68) [Han 2014]

References:
[Graham 2013a] Graham, W.J.; Haseltine, C.A. A recombinase paralog from the hyperthermophilic crenarchaeon Sulfolobus solfataricus enhances SsoRadA ssDNA binding and strand displacement (2013), Gene, 515, 128-139.
[Li 2009] Li, Y.; He, Y.; Luo Y. Conservation of a conformational switch in RadA recombinase from Methanococcus maripaludis (2009), Acta Crystallogr. Sect. D, 65, 602-610.
[Graham 2013b] Graham, W.J. 5th; Rolfsmeier, M.L.; Haseltine, C.A. An archaeal RadA paralog influences presynaptic filament formation (2013), DNA Repair, 12, 403-413.
[Seitz 1998] Seitz, E.M.; Brockman, J.P.; Sandler, S.J.; Clark, A.J.; Kowalczykowski, S.C. RadA protein is an archaeal RecA protein homolog that catalyzes DNA strand exchange (1998), Genes Dev., 12, 1248-1253.
[Kil 2000] Kil, Y.V.; Baitin, D.M.; Masui, R.; Bonch-Osmolovskaya, E.A.; Kuramitsu, S.; Lanzov, V.A. Efficient strand transfer by the RadA recombinase from the hyperthermophilic archaeon Desulfurococcus amylolyticus (2000), J. Bacteriol., 182, 130-134.
[Kil 2005] Kil, Y.V.; Glazunov, E.A.; Lanzov, V.A. Characteristic thermodependence of the RadA recombinase from the hyperthermophilic archaeon Desulfurococcus amylolyticus (2005), J. Bacteriol., 187, 2555-2557.
[Seitz 2000] Seitz, E.M.; Kowalczykowski, S.C. The DNA binding and pairing preferences of the archaeal RadA protein demonstrate a universal characteristic of DNA strand exchange proteins (2000), Mol. Microbiol., 37, 555-560.
[Ariza 2005] Ariza, A.; Richard, D.J.; White, M.F.; Bond, C.S. Conformational flexibility revealed by the crystal structure of a crenarchaeal RadA (2005), Nucleic Acids Res., 33, 1465-1473.
[Chen 2007a] Chen, L.T.; Ko, T.P.; Chang, Y.C.; Lin, K.A.; Chang, C.S.; Wang, A.H.; Wang, T.F. Crystal structure of the left-handed archaeal RadA helical filament: identification of a functional motif for controlling quaternary structures and enzymatic functions of RecA family proteins (2007), Nucleic Acids Res., 35, 1787-1801.
[Zhang 2013] Zhang, C.; Tian, B.; Li, S.; Ao, X.; Dalgaard, K.; Goekce, S.; Liang, Y.; She, Q. Genetic manipulation in Sulfolobus islandicus and functional analysis of DNA repair genes (2013), Biochem. Soc. Trans., 41, 405-410.
[Han 2014] Han, W.; Shen, Y.; She, Q. Nanobiomotors of archaeal DNA repair machineries: current research status and application potential (2014), Cell Biosci., 4, 32.
[Flores 2012] Flores, G.E.; Wagner, I.D.; Liu, Y.; Reysenbach, A.L. Distribution, abundance, and diversity patterns of the thermoacidophilic deep-sea hydrothermal vent euryarchaeota 2 (2012), Front. Microbiol., 3, 47.
[Stefanska 2016] Stefanska, A.; Gaffke, L.; Kaczorowska, A.K.; Plotka, M.; Dabrowski, S.; Kaczorowski, T. Highly thermostable RadA protein from the archaeon Pyrococcus woesei enhances specificity of simplex and multiplex PCR assays (2016), J. Appl. Genet., 57, 239-249.
[Wang 2012] Wang, L.; Sheng, D.; Han, W.; Huang, B.; Zhu, S.; Ni, J.; Li, J.; Shen, Y. Sulfolobus tokodaii RadA paralog, stRadC2, is involved in DNA recombination via interaction with RadA and Hjc (2012), Sci. China Life Sci., 55, 261-267.
[Liu 2019] Liu, J.; Ekanayake, O.; Santoleri, D.; Walker, K.; Rozovsky, S. Efficient generation of hydrazides in proteins by RadA split intein (2019), ChemBioChem, 20, 1-8 .
[Marsh 2016] Marsh, M.E.; Scott, D.E.; Ehebauer, M.T.; Abell, C.; Blundell, T.L.; Hyvoenen, M. ATP half-sites in RadA and RAD51 recombinases bind nucleotides (2016), FEBS open bio, 6, 372-385 .
[Rolfsmeier 2018] Rolfsmeier, M.; Haseltine, C. The RadA recombinase and paralogs of the hyperthermophilic archaeon Sulfolobus solfataricus (2018), Methods Enzymol., 600, 255-284 .
[Patoli 2017] Patoli, B.B.; Winter, J.A.; Patoli, A.A.; Delahay, R.M.; Bunting, K.A. Co-expression and purification of the RadA recombinase with the RadB paralog from Haloferax volcanii yields heteromeric ring-like structures (2017), Microbiology, 163, 1802-1811 .